One subsystem of OptFlux repository model iAbaylyiV4, a genome-scale metabolic model of Acinetobacter baylyi ADP1: 8 reactions and 9 genes.
The model file names no subsystems; reactions are grouped by the subsystem or pathway that their identifiers have in BiGG, VMH, KEGG or MetaCyc, so a group may be only a fragment of its pathway.

1. 2,3,4,5-tetrahydropyridine-2-carboxylate n-succinyltransferase
   succinyl-coa + h2o + tetrahydrodipicolinate ⇌ n-succinyl-2-amino-6-ketopimelate + CoA  (cytosol)
   Genes: dapD [ACIAD2599]

2. succinyldiaminopimelate aminotransferase
   2-oxoglutarate + n-succinyl-ll-2,6-diaminopimelate ⇌ l-glutamate + n-succinyl-2-amino-6-ketopimelate  (cytosol)
   Genes: ACIAD_RS05665 [ACIAD1231] or ACIAD_RS05905 [ACIAD1284]

3. succinyl-diaminopimelate desuccinylase
   n-succinyl-ll-2,6-diaminopimelate + h2o ⇌ ll-diaminopimelate + succinate  (cytosol)
   Genes: dapE [ACIAD0791]

4. diaminopimelate epimerase
   ll-diaminopimelate ⇌ meso-diaminopimelate  (cytosol)
   Genes: dapF [ACIAD2659]

5. diaminopimelate decarboxylase
   meso-diaminopimelate → l-lysine + co2  (cytosol)
   Genes: lysA [ACIAD2660]

6. aspartate kinase
   l-aspartate + atp → l-aspartyl-4-p + adp  (cytosol)
   Genes: ACIAD_RS05765 [ACIAD1252]

7. aspartate-semialdehyde dehydrogenase
   l-aspartyl-4-p + nadph ⇌ phosphate + l-aspartate-semialdehyde + nadp  (cytosol)
   Genes: asd [ACIAD0479]

8. dihydrodipicolinate synthase
   l-aspartate-semialdehyde + pyruvate ⇌ 2 h2o + 2,3-dihydrodipicolinate  (cytosol)
   Genes: dapA [ACIAD3585]

Genes: dapF, dapA, dapD, dapE, ACIAD_RS05765, ACIAD_RS05665, ACIAD_RS05905, asd, lysA

Subsystem: L-lysine biosynthesis I